Organism: Yersinia enterocolitica serotype O:8 / biotype 1B (strain NCTC 13174 / 8081)

Sub-pathway: lipid IV(A) from (3R)-3-hydroxytetradecanoyl-[acyl-carrier-protein] and UDP-N-acetyl-alpha-D-glucosamine
Step 1 of 6: Acyl-[acyl-carrier-protein]--UDP-N-acetylglucosamine O-acyltransferase, gene lpxA (YE3272), UniProt A1JP69, EC 2.3.1.129
  a (3R)-hydroxyacyl-[ACP] + UDP-N-acetyl-alpha-D-glucosamine = a UDP-3-O-[(3R)-3-hydroxyacyl]-N-acetyl-alpha-D-glucosamine + holo-[ACP] [RHEA:67812]
  Location: Cytoplasm
  Evidence for the pathway: by sequence model
Step 4 of 6: UDP-2,3-diacylglucosamine hydrolase, gene lpxH (YE3050), UniProt A1JNQ2, EC 3.6.1.54
  UDP-2-N,3-O-bis[(3R)-3-hydroxytetradecanoyl]-alpha-D-glucosamine + H2O = 2-N,3-O-bis[(3R)-3-hydroxytetradecanoyl]-alpha-D-glucosaminyl 1-phosphate + UMP + 2 H(+) [RHEA:25213]
  Cofactors: Mn(2+)
  Location: Cell inner membrane; Peripheral membrane protein; Cytoplasmic side
  Function: Hydrolyzes the pyrophosphate bond of UDP-2,3-diacylglucosamine to yield 2,3-diacylglucosamine 1-phosphate (lipid X) and UMP by catalyzing the attack of water at the alpha-P atom. Involved in the biosynthesis of lipid A, a phosphorylated glycolipid that anchors the lipopolysaccharide to the outer membrane of the cell.
  Evidence for the pathway: by sequence model
Step 6 of 6: Tetraacyldisaccharide 4'-kinase, gene lpxK (YE1544), UniProt A1JMK0, EC 2.7.1.130
  a lipid A disaccharide + ATP = a lipid IVA + ADP + H(+) [RHEA:67840]
  Evidence for the pathway: by sequence model

Pathway: lipid IV(A) biosynthesis (glycolipid biosynthesis) in Yersinia enterocolitica serotype O:8 / biotype 1B (strain NCTC 13174 / 8081).
